ybhL regulon
Rhizobium sp. NGR234, RegPrecise 3

Regulator family: RF00520
Regulog: ybhL - Rhizobiales
Regulator type: RNA regulatory element
Size: 1 genes in 1 operons
Method: comparative genomics reconstruction; positions are relative to the first gene's start codon

Regulated operons:
- ybhL. Element: ACAGGCATGCTGGAG... at -99 (score 72.4). Genes: ybhL (NGR_c32420): Integral membrane protein.
